EC 2.6.1.43: aminolevulinate transaminase (BRENDA)
Synonyms: 4,5-dioxovalerate aminotransferase, 4,5-dioxovaleric acid aminotransferase, 4,5-dioxovaleric acid transaminase, 4,5-dioxovaleric transaminase, 5-aminolevulinic acid transaminase, alanine-dioxovalerate aminotransferase, alanine-gamma,delta-dioxovalerate aminotransferase, alanine:4,5-dioxovalerate aminotransferase, aminolevulinate aminotransferase, aminolevulinic acid transaminase, dioxovalerate transaminase, DOVA transaminase, DOVA-T, EC 2.6.1.19, EC 2.6.1.40, EC 2.6.1.44, gamma,delta-dioxovalerate aminotransferase, gamma,delta-dioxovaleric acid transaminase, L-alanine-4,5-dioxovalerate aminotransferase, L-alanine:4,5-dioxovaleric acid transaminase, L-alanine:dioxovalerate transaminase
KEGG pathways: Porphyrin metabolism

Neuberger, A.; Turner, J.M. gamma, delta-Dioxovalerate aminotransferase activity in Rhodopseudomonas spheroides (1963), Biochim. Biophys. Acta, 67, 342-345.
Organisms: Cereibacter sphaeroides
Natural substrates and products: L-alanine + 4,5-dioxopentanoate => 5-aminolevulinate + pyruvate
Substrates and products: delta-amino-n-valerate + 4,5-dioxopentanoate => 5-aminolevulinate + 5-oxo-n-pentanoate (transaminate at 95% of the rate of alpha-alanine); epsilon-amino-n-caproate + 4,5-dioxopentanoate => 5-aminolevulinate + 6-oxo-n-hexanoate (transaminate at 103% of the rate of alpha-alanine); gamma-amino-n-butyrate + 4,5-dioxopentanoate => 5-aminolevulinate + succinic semialdehyde (transaminate at 122% of the rate of alpha-alanine); glycine + 4,5-dioxopentanoate => 5-aminolevulinate + glyoxylate (less than 10% of the activity of alpha-alanine); L-ornithine + 4,5-dioxopentanoate => 5-aminolevulinate + 5-amino-2-oxopentanoate (less than 10% of the activity of alpha-alanine); ability of beta-alanine to replace alpha-alanine as amino group donor is lost during purification, alpha-amino-n-butyrate, alpha-aminoisobutyrate, beta-amino-n-butyrate and beta-aminoisobutyrate are inactive, serine, taurine, glutamine, asparagine, glutamic and aspartic acids, lysine and cysteine all have negligible activity
Inhibitors (-): 4,5-Dioxopentanoate (substrate inhibition); acetyl acetone; amino-oxyacetic acid; benzoyl acetone; beta-Alanine (8% inhibition); beta-Iodopropionate (30% inhibition); cadaverine (14% inhibition); cysteamine; cysteine (90% inhibition); diacetyl; ethyl acetoacetate; glyoxylic acid; homocysteine; iodoacetate (30% inhibition); Isonicotinic acid hydrazide; lysine (20% inhibition); iodoacetamide and chloroacetamide are not inhibitors; ophthalaldehyde; ornithine (20% inhibition); oxaloacetic acid; p-chloromercuribenzoate (78% inhibition); Penicillamine; Pyruvic acid; succinic acid; Thioglycollate (74% inhibition)
KM: 0.4 mM for 4,5-Dioxopentanoate (pH 7.0, 37°C); 8 mM for L-alanine (pH 7.0, 37°C)
pH optimum: 7
Stability: glutathione or beta-mercaptoethanol restores activity of aged enzyme preparations, optimally at 1.0 mM
Storage: -15°C, stable for several months
Purification: partial

Varticovski, L.; Kushner, J.P.; Burnham, B.F. Biosynthesis of porphyrin precursors. Purification and characterization of mammalian L-alanine:gamma,delta-dioxovaleric acid aminotransferase (1980), J. Biol. Chem., 255, 3742-3747.
Organisms: Bos taurus
Protein: bovine
Natural substrates and products: L-alanine + 4,5-dioxopentanoate => 5-aminolevulinate + pyruvate
Substrates and products: beta-alanine + 4,5-dioxopentanoate => 5-aminolevulinate + malonic semialdehyde (23% of the activity with L-alanine); D-alanine + 4,5-dioxopentanoate => 5-aminolevulinate + pyruvate (3% of the activity with L-alanine); delta-amino-n-valerate + 4,5-dioxopentanoate => 5-aminolevulinate + 5-oxo-n-pentanoate (10% of the activity with L-alanine); DL-alanine + 4,5-dioxopentanoate => 5-aminolevulinate + pyruvate (89% of the activity with L-alanine); gamma-amino-n-butyrate + 4,5-dioxopentanoate => 5-aminolevulinate + succinic semialdehyde (10% of the activity with L-alanine); glycine + 4,5-dioxopentanoate => 5-aminolevulinate + glyoxylate (9% of the activity with L-alanine); L-lysine + 4,5-dioxopentanoate => 5-aminolevulinate + 6-amino-2-oxohexanoate (9% of the activity with L-alanine); L-ornithine + 4,5-dioxopentanoate => 5-aminolevulinate + 5-amino-2-oxopentanoate (6% of the activity with L-alanine); glutamate is no substrate, transamination of methylglyoxal yields aminoacetone, less than 1% efficient as amino acceptor as 4,5-dioxopentanoate
Cofactors: pyridoxal 5'-phosphate
Inhibitors (-): 2-oxoglutarate; 5-aminolevulinate; methylglyoxal; pyruvate; succinate semialdehyde; Tris-HCl
KM: 0.24 mM for 4,5-Dioxopentanoate (pH 6.9, 37°C); 3.7 mM for L-alanine (pH 6.9, 37°C)
Specific activity: 0.16 µmol/min/mg
Localisation: cytosol (cytosol contains minimal enzymic activity); mitochondrion
Source tissue: liver
Molecular weight: 240000 Da (gel filtration)
pH optimum: 6.9
Stability: freezing and thawing does not affect activity

Noguchi, T.; Mori, R. Biosynthesis of porphyrin precursors in mammals. Identity of alanine: gamma, delta-dioxovalerate aminotransferase with alanine:glyoxylate aminotransferase (1981), J. Biol. Chem., 256, 10335-10339.
Organisms: Bos taurus
Protein: bovine
Natural substrates and products: L-alanine + 4,5-dioxopentanoate => 5-aminolevulinate + pyruvate (biosynthesis of porphyrin precursors)
Substrates and products: glycine + 4,5-dioxopentanoate -> 5-aminolevulinate + glyoxylate; L-alanine + 4,5-dioxopentanoate => 5-aminolevulinate + pyruvate
Inhibitors (-): glyoxylic acid (competitive inhibition); hydroxylamine; Isonicotinic acid hydrazide; potassium cyanide; Semicarbazide
KM: 0.3 mM for 4,5-Dioxopentanoate (pH 7.0, 37°C); 0.67 mM for glyoxylate (pH 7.0, 37°C); 2.5 mM for L-alanine (pH 7.0, 37°C, 4,5-dioxopentanoate as amino acceptor); 4 mM for L-alanine (pH 7.0, 37°C, glyoxylate as amino acceptor)
Specific activity: 0.753 µmol/min/mg
Localisation: mitochondrion
Source tissue: liver
Subunits: tetramer (4 * 58000, SDS-PAGE)
Molecular weight: 58000 Da (4 * 58000, SDS-PAGE); 238000 Da (gel filtration); 240000 Da; 245000 Da (sucrose density gradient centrifugation)
Thermal stability: 60 °C (10 min, about 65% loss of activity)
Storage: -20°C, purified enzyme in 50 mM potassium phosphate buffer, pH 7.5, 10% glycerol, may be stored for at least 8 weeks without loss of either activity; 0-5°C, 50 mM potassium phosphate buffer, pH 7.5, 10% glycerol, stored for 2 weeks, little or none of each activity is lost
Names used: EC 2.6.1.44 (alanine-glyoxylate transaminase and aminolevulinate transaminase activities reside in the same protein); EC 2.6.1.44 (identical with alanine-glyoxylate aminotransferase)

Bajkowski, A.S.; Friedmann, H.C. delta-Aminolevulinic acid formation. Purification and properties of alanine:4,5-dioxovalerate, aminotransferase and isolation of 4,5-dioxovalerate from Clostridium tetanomorphum (1982), J. Biol. Chem., 257, 2207-2211.
Organisms: Clostridium tetanomorphum
Protein: ATCC 15920
Natural substrates and products: L-alanine + 4,5-dioxopentanoate => 5-aminolevulinate + pyruvate
Substrates and products: L-aspartate + 4,5-dioxopentanoate => 5-aminolevulinate + oxaloacetate (67% of the activity with L-alanine); L-glutamate + 4,5-dioxopentanoate => 5-aminolevulinate + 2-oxoglutarate (96% of the activity with L-alanine); L-histidine + 4,5-dioxopentanoate => 5-aminolevulinate + 3-(1H-imidazol-4-yl)-2-oxopropanoate (74% of the activity with L-alanine); L-phenylalanine + 4,5-dioxopentanoate => phenylpyruvate + 5-aminolevulinate (71% of the activity with L-alanine)
Cofactors: pyridoxal 5'-phosphate
Inhibitors (-): 2-oxoglutarate; amino-oxyacetic acid; diacetyl; Glyoxal; glyoxylic acid; methylglyoxal; oxaloacetic acid; pyruvate; succinate semialdehyde
KM: 0.26 mM for 4,5-Dioxopentanoate (pH 6.9, 37°C); 1.96 mM for L-alanine (pH 6.9, 37°C)
Specific activity: 7.68 µmol/min/mg
Subunits: dimer (2 * 55500, SDS-PAGE)
Molecular weight: 55500 Da (2 * 55500, SDS-PAGE); 72000 Da (sedimentation equilibrium centrifugation, potassium phosphate buffer containing 4 M NaCl); 78000 Da (sedimentation equilibrium centrifugation, potassium phosphate buffer); 82000 Da (gel filtration); 111000 Da (gel filtration)

Shioi, Y.; Doi, M.; Sasa, T. Purification and characterization of L-alanine:4,5-dioxovalerate (glyoxylate) aminotransferase from radish (Raphanus sativus L.) (1984), Plant Cell Physiol., 25, 1487-1493.
Organisms: Raphanus sativus
Protein: radish
Substrates and products: L-alanine + 4,5-dioxopentanoate -> 5-aminolevulinate + pyruvate
Inhibitors (-): glyoxylic acid
KM: 0.71 mM for 4,5-Dioxopentanoate; 1.7 mM for L-alanine
Subunits: dimer
Molecular weight: 123000 Da
pH optimum: 8
Names used: EC 2.6.1.44 (identical with alanine-glyoxylate aminotransferase)

Shioi, Y.; Nagamine, M.; Sasa, T. Purification and properties of L-alanine:4,5-dioxovalerate aminotransferase from Chlorella regularis (1984), Arch. Biochem. Biophys., 234, 117-124.
Organisms: Chlorella regularis, Chlorella regularis S-50
Protein: S-50 [Chlorella regularis, Chlorella regularis S-50]
Natural substrates and products: L-alanine + 4,5-dioxopentanoate => 5-aminolevulinate + pyruvate [Chlorella regularis, Chlorella regularis S-50]
Substrates and products: glycine + 4,5-dioxopentanoate => 5-aminolevulinate + glyoxylate (21% of the activity with L-alanine) [Chlorella regularis, Chlorella regularis S-50]; L-glutamate + 4,5-dioxopentanoate => 5-aminolevulinate + 2-oxoglutarate (37% of the activity with L-alanine) [Chlorella regularis, Chlorella regularis S-50]; L-glutamine + 4,5-dioxopentanoate -> 5-aminolevulinate + 2-oxoglutaramate (16% of the activity with L-alanine) [Chlorella regularis]; L-lysine + 4,5-dioxopentanoate => 5-aminolevulinate + 6-amino-2-oxohexanoate (15% of the activity with L-alanine) [Chlorella regularis]; L-serine + 4,5-dioxopentanoate => 5-aminolevulinate + 3-hydroxy-2-oxopropanoate (33% of the activity with L-alanine) [Chlorella regularis, Chlorella regularis S-50]; does not use 2-oxoglutarate as amino acceptor [Chlorella regularis, Chlorella regularis S-50]
Inhibitors (-): 2-oxoglutarate [Chlorella regularis]; 4,5-Dioxopentanoate (substrate inhibition) [Chlorella regularis]; amino-oxyacetic acid [Chlorella regularis]; glyoxylic acid [Chlorella regularis]; imidazole [Chlorella regularis]; pyruvate [Chlorella regularis]
Ki: 0.5 mM for glyoxylate (pH 8.0, 37°C) [Chlorella regularis]
KM: 0.12 mM for 4,5-Dioxopentanoate (pH 8.0, 37°C) [Chlorella regularis]; 1.3 mM for glyoxylate (pH 8.0, 37°C) [Chlorella regularis]; 3 mM for L-alanine (pH 8.0, 37°C, glyoxylate as amino acceptor) [Chlorella regularis]; 3.5 mM for L-alanine (pH 8.0, 37°C) [Chlorella regularis]
Specific activity: 2.68 µmol/min/mg [Chlorella regularis]
Subunits: dimer (2 * 68000, SDS-PAGE) [Chlorella regularis]
Molecular weight: 68000 Da (2 * 68000, SDS-PAGE) [Chlorella regularis]; 126000 Da (gel filtration) [Chlorella regularis]
pH optimum: 8 [Chlorella regularis]
pI: 4.8 (isoelectrofocusing column 110 ml and Pharmalyte gradient pH 3-10 at 4°C for 45 h) [Chlorella regularis]
Thermal stability: 55 °C (retains 75% activity after 1 h incubation) [Chlorella regularis]
Stability: stability is improved by 10-15% glycerol [Chlorella regularis]
Storage: 4°C, 10-15% glycerol, 20% loss of activity after 5 days [Chlorella regularis]; 4°C, unstable [Chlorella regularis]
Names used: EC 2.6.1.44 (identical with alanine-glyoxylate aminotransferase) [Chlorella regularis]

Shanker, J.; Datta, K. Evidence of hemin as an end product inhibitor of L-alanine: 4,5-dioxovalerate transaminase in rat liver mitochondria (1985), FEBS Lett., 189, 129-132.
Organisms: Rattus norvegicus, Rattus norvegicus Wistar
Protein: Wistar [Rattus norvegicus, Rattus norvegicus Wistar]
Natural substrates and products: L-alanine + 4,5-dioxopentanoate => 5-aminolevulinate + pyruvate (heme biosynthetic pathway) [Rattus norvegicus, Rattus norvegicus Wistar]
Substrates and products: L-alanine + 4,5-dioxopentanoate => 5-aminolevulinate + pyruvate [Rattus norvegicus, Rattus norvegicus Wistar]
Inhibitors (-): hemin [Rattus norvegicus]
Ki: 30 mM for hemin (different concentrations of alanine at fixed 4,5-dioxopentanoate concentration) [Rattus norvegicus]; 42 mM for hemin (different concentrations of 4,5-dioxopentanoate concentration at fixed alanine concentration) [Rattus norvegicus]
Localisation: mitochondrion [Rattus norvegicus]
Source tissue: liver [Rattus norvegicus]

Singh, N.K.; Datta, K. Purification and characterization of rat kidney L-alanine: 4,5-dioxovalerate transaminase and inhibition by hemin (1985), Biochim. Biophys. Acta, 827, 305-309.
Organisms: Rattus norvegicus
Natural substrates and products: L-alanine + 4,5-dioxopentanoate => 5-aminolevulinate + pyruvate
Inhibitors (-): hemin; protoporphyrin
KM: 0.25 mM for 4,5-Dioxopentanoate (pH 7.6, 37°C); 2.9 mM for L-alanine (pH 7.6, 37°C)
Specific activity: 1.05 µmol/min/mg
Source tissue: kidney
Subunits: hexamer (6 * 37000, SDS-PAGE)
Molecular weight: 37000 Da (6 * 37000, SDS-PAGE); 225000 Da (gel filtration)
pH optimum: 6.6
Temperature optimum: 65 °C

Shanker, J.; Datta, K. Affinity purification and properties of rat liver mitochondrial L-alanine:4,5-dioxovalerate transaminase and its inhibition by hemin (1986), Arch. Biochem. Biophys., 248, 652-657.
Organisms: Rattus norvegicus, Rattus norvegicus Wistar
Protein: Wistar [Rattus norvegicus, Rattus norvegicus Wistar]
Natural substrates and products: L-alanine + 4,5-dioxopentanoate => 5-aminolevulinate + pyruvate [Rattus norvegicus, Rattus norvegicus Wistar]
Substrates and products: DL-alanine, D-alanine, ammonium sulfate, L-glutamate, glycine and phenylalanine cannot replace L-alanine [Rattus norvegicus, Rattus norvegicus Wistar]
Cofactors: pyridoxal 5'-phosphate [Rattus norvegicus]
Inhibitors (-): 2-oxoglutarate [Rattus norvegicus]; 4,5-Dioxopentanoate [Rattus norvegicus]; hemin (uncompetitive inhibitor) [Rattus norvegicus]; iodoacetate [Rattus norvegicus]; methylglyoxal [Rattus norvegicus]; p-chloromercuric benzene sulfonate [Rattus norvegicus]; pyruvate [Rattus norvegicus]
KM: 0.28 mM for 4,5-Dioxopentanoate (pH 6.9, 37°C) [Rattus norvegicus]; 3.3 mM for L-alanine (pH 6.9, 37°C) [Rattus norvegicus]
Specific activity: 1.171 µmol/min/mg [Rattus norvegicus]
Localisation: mitochondrion [Rattus norvegicus]
Source tissue: liver [Rattus norvegicus]
Subunits: hexamer (6 * 41000) [Rattus norvegicus]
Molecular weight: 41000 Da (6 * 41000) [Rattus norvegicus]; 232000 Da (gel filtration) [Rattus norvegicus]
Stability: purified enzyme is stable in 50 mM potassium buffer, pH 6.9, containing 10% glycerol, freezing and thawing does not affect activity significantly [Rattus norvegicus]
Storage: -20°C, remains stable for at least 1 month [Rattus norvegicus]; -70°C, stable for at least 2-3 months [Rattus norvegicus]; 4°C, can be stored for at least 1 week without any significant loss of activity [Rattus norvegicus]

Rhee, H.i.; Murata, K.; Kimura, A. L-alanine: 4,5-dioxovalerate aminotransferase from Pseudomonas riboflavina: purification and inactivation by methylglyoxal (1988), J. Biochem., 103, 1045-1049.
Organisms: Devosia riboflavina
Protein: IFO 3140
Natural substrates and products: L-alanine + 4,5-dioxopentanoate => 5-aminolevulinate + pyruvate (delta-aminolevulinate pathway)
Substrates and products: beta-alanine + 4,5-dioxopentanoate => 5-aminolevulinate + malonic semialdehyde (39% of the activity with L-alanine); epsilon-amino-n-caproate + 4,5-dioxopentanoate => 5-aminolevulinate + 6-oxo-n-hexanoate (34% of the activity with L-alanine); gamma-amino-n-butyrate + 4,5-dioxopentanoate => 5-aminolevulinate + succinic semialdehyde (55% of the activity with L-alanine); L-alanine + 4,5-dioxopentanoate => 5-aminolevulinate + pyruvate; L-ornithine + 4,5-dioxopentanoate => 5-aminolevulinate + 5-amino-2-oxopentanoate (14% of the activity with L-alanine); L-lysine, L-arginine, L-glutamate, L-methionine, L-histidine, glycine, L-phenylalanine, L-threonine, L-asparagine, L-serine, L-proline, L-valine, L-isoleucine, L-leucine, L-tyrosine, L-cysteine and L-tryptophan are all inert as amino donors, methylglyoxal is a poor substrate for the enzyme
Cofactors: pyridoxal 5'-phosphate
Inhibitors (-): hemin; methylglyoxal; pyruvate
KM: 0.75 mM for 4,5-Dioxopentanoate (pH 8.0, 37°C); 1.7 mM for L-alanine (pH 8.0, 37°C)
Specific activity: 1.02 µmol/min/mg
Subunits: tetramer (4 * 48000, SDS-PAGE)
Molecular weight: 48000 Da (4 * 48000, SDS-PAGE); 190000 Da (gel filtration)
Storage: -15°C, stable for 3 months
Crystal structure: crystallized as bright yellow needles

Ades, I.Z. Synthetic substrates for thrombin (1989), Int. J. Biochem., 21, 579-587.
Organisms: Gallus gallus
Natural substrates and products: L-alanine + 4,5-dioxopentanoate => 5-aminolevulinate + pyruvate
KM: 0.06 mM for 4,5-Dioxopentanoate (pH 7.0); 0.4 mM for L-alanine (pH 7.0)
Localisation: mitochondrion; mitoplast
Source tissue: embryo; liver
Molecular weight: 63000 Da (SDS-PAGE)

Prasad, D.D.K.; Prasad, A.R.K. Characterization of L-alanine:4,5-dioxovaleric acid transaminasefrom bajra (Pennisetum typhoideum) seedlings (1989), Biochem. Int., 18, 149-161.
Organisms: Cenchrus americanus
Protein: bajra
Substrates and products: L-alanine + 4,5-dioxopentanoate -> 5-aminolevulinate + pyruvate
Inhibitors (-): DL-dithiothreitol; hemin; Hg2+
KM: 1.8 mM for 4,5-Dioxopentanoate; 3.44 mM for L-alanine
Source tissue: seedling
Subunits: tetramer (4 * 42000, SDS-PAGE)
Molecular weight: 42000 Da (4 * 42000, SDS-PAGE); 168000 Da (gel filtration)

Hoare, K.; Datta, K. Characteristics of L-alanine:4,5-dioxovaleric acid transaminase: an alternate pathway of heme biosynthesis in yeast (1990), Arch. Biochem. Biophys., 277, 122-129.
Organisms: Candida albicans, Candida albicans 3100, Saccharomyces cerevisiae, Saccharomyces cerevisiae 3059 S288C
Protein: 3100 [Candida albicans, Candida albicans 3100]; 3059, S288C [Saccharomyces cerevisiae, Saccharomyces cerevisiae 3059 S288C]
Natural substrates and products: L-alanine + 4,5-dioxopentanoate => 5-aminolevulinate + pyruvate [Saccharomyces cerevisiae, Candida albicans, Candida albicans 3100, Saccharomyces cerevisiae 3059 S288C]
Substrates and products: glycine + 4,5-dioxopentanoate => 5-aminolevulinate + glyoxylate [Candida albicans, Candida albicans 3100]; L-arginine + 4,5-dioxopentanoate => 5-aminolevulinate + 5-guanidino-2-oxopentanoate (6.8% of the activity with L-alanine) [Candida albicans]; L-asparagine + 4,5-dioxopentanoate => 5-aminolevulinate + 4-amino-2,4-dioxobutanoic acid (74% of the activity with L-alanine) [Candida albicans]; L-aspartate + 4,5-dioxopentanoate => 5-aminolevulinate + oxaloacetate (39% of the activity with L-alanine) [Candida albicans]; L-glutamate + 4,5-dioxopentanoate => 5-aminolevulinate + 2-oxoglutarate (39% of the activity with L-alanine) [Candida albicans, Candida albicans 3100]; L-glutamine + 4,5-dioxopentanoate -> 5-aminolevulinate + 2-oxoglutaramate (74% of the activity with L-alanine) [Candida albicans]; cannot utilize 2-oxoglutarate nor pyruvate as amino acceptors [Candida albicans, Candida albicans 3100]
Cofactors: pyridoxal 5'-phosphate [Saccharomyces cerevisiae]; pyridoxal 5'-phosphate (Km 0.0005 mM) [Candida albicans]
Inhibitors (-): EDTA, N-ethylmaleimide. iodoacetic acid, cysteine and beta-mercaptoethanol are no inhibitors [Candida albicans]; p-chloromercuribenzoate [Candida albicans]; Tris-HCl [Candida albicans]
KM: 0.00028 mM for L-alanine (pH 7.2, 60°C) [Candida albicans]; 0.0105 mM for 4,5-Dioxopentanoate (pH 7.2, 60°C) [Candida albicans]
Specific activity: 0.186 µmol/min/mg [Candida albicans]
Localisation: cytosol [Candida albicans]; mitochondrion [Candida albicans]
Subunits: monomer (1 * 59000, SDS-PAGE) [Saccharomyces cerevisiae]; monomer (1 * 57544, SDS-PAGE) [Candida albicans]
Molecular weight: 57544 Da (1 * 57544, SDS-PAGE) [Candida albicans]; 59000 Da (gel filtration) [Saccharomyces cerevisiae, Candida albicans]; 60260 Da (gel filtration) [Candida albicans]
pH optimum: 7.2 [Candida albicans]
Temperature optimum: 60 °C [Saccharomyces cerevisiae, Candida albicans]
pI: 4.7-4.8 (isoelectric focusing using Phast GEl IEF 3-9) [Candida albicans]
Stability: repeated freezing and thawing inactivates the enzyme, stability of the enzyme is enhanced by presence of 5% glycerol [Candida albicans]
Storage: 4°C, stored in ice for 3 months without any appreciable loss of enzyme activity [Candida albicans]

McKinney, C.E.; Ades, I.Z. Production of delta-aminolevulinate: subcellular localization and purification of murine hepatic L-alanine: 4,5-dioxovaleric acid aminotransferase (1990), Int. J. Biochem., 22, 347-357.
Organisms: Mus musculus, Mus musculus C57/BL6J
Protein: mouse; strain C57BL/6J and DBA/2J [Mus musculus]; strain C57BL/6J and DBA/2J [Mus musculus C57/BL6J]
Natural substrates and products: L-alanine + 4,5-dioxopentanoate => 5-aminolevulinate + pyruvate [Mus musculus, Mus musculus C57/BL6J]
Specific activity: 0.0266 µmol/min/mg [Mus musculus]
Localisation: mitochondrion (mitochondrial matrix) [Mus musculus]; mitoplast [Mus musculus]
Source tissue: kidney [Mus musculus]; spleen [Mus musculus]
Molecular weight: 146000 Da (SDS-PAGE) [Mus musculus]

McKinney, C.E.; Ades, I.Z. Production of delta-aminolevulinic acid: characterization of murine liver 4,5-dioxovaleric acid: L-alanine aminotransferase (1991), Int. J. Biochem., 23, 803-810.
Organisms: Mus musculus
Protein: mouse
Natural substrates and products: L-alanine + 4,5-dioxopentanoate => 5-aminolevulinate + pyruvate
Inhibitors (-): 5-aminolevulinate; beta-chloroalanine; gabaculine; glyoxylic acid; hemin; methylglyoxal; pyruvate
KM: 0.22 mM for 4,5-Dioxopentanoate; 0.97 mM for L-alanine
Source tissue: hepatocyte; liver
pH optimum: 7-8

Singh, N.K.; Tyagi, R.K.; Datta, K. Cytosolic L-alanine:4,5-dioxovalerate transaminase differs from the mitochondrial form (1991), Eur. J. Biochem., 198, 581-587.
Organisms: Rattus norvegicus, Rattus norvegicus Wistar
Protein: Wistar [Rattus norvegicus, Rattus norvegicus Wistar]
Activators (+): hemin (cytoplasmic isozyme, stimulates to 150% of the control) [Rattus norvegicus]
Inhibitors (-): hemin (mitochondrial isozyme) [Rattus norvegicus]
Specific activity: 0.22 µmol/min/mg (cytosolic isozyme) [Rattus norvegicus]
Localisation: cytosol (different isozymes in cytosol and mitochondrion) [Rattus norvegicus]; mitochondrion (different isozymes in cytosol and mitochondrion) [Rattus norvegicus]
Source tissue: kidney [Rattus norvegicus]; liver [Rattus norvegicus]
Subunits: tetramer (4 * 50000, mitochondrial isozyme, SDS-PAGE) [Rattus norvegicus]; tetramer (4 * 67000, cytoplasmic isozyme, homopolymer, SDS-PAGE) [Rattus norvegicus]
Molecular weight: 50000 Da (4 * 50000, mitochondrial isozyme, SDS-PAGE) [Rattus norvegicus]; 67000 Da (4 * 67000, cytoplasmic isozyme, homopolymer, SDS-PAGE) [Rattus norvegicus]; 210000 Da (mitochondrial isozyme, gel filtration) [Rattus norvegicus]; 260000 Da (cytoplasmic isozyme, gel filtration) [Rattus norvegicus]
pH optimum: 6.6 (cytoplasmic isozyme) [Rattus norvegicus]
Temperature optimum: 65 °C (cytoplasmic isozyme) [Rattus norvegicus]
Stability: proteolytic hydrolysis of the cytosolic isozyme generates an enzymatically more active form [Rattus norvegicus]
Storage: -20°C, 5 mM potassium phosphate buffer, pH 7.6, 10% glycerol [Rattus norvegicus]

Tyagi, R.K.; Datta, K. In vitro translocation of L-alanine:4,5-dioxovalerate transaminase into rat kidney mitochondria (1993), J. Biochem., 113, 557-562.
Organisms: Rattus norvegicus
Natural substrates and products: L-alanine + 4,5-dioxopentanoate => 5-aminolevulinate + pyruvate (heme biosynthetic pathway)
Substrates and products: L-alanine + 4,5-dioxopentanoate => 5-aminolevulinate + pyruvate
Inhibitors (-): hemin
Localisation: mitochondrion
Source tissue: kidney

Tyagi, R.K.; Datta, K. A rapid, high-yield purification of L-alanine:4,5-dioxovalerate transaminase from rat kidney mitochondria using an improved enzyme assay method (1994), Protein Expr. Purif., 5, 527-533.
Organisms: Rattus norvegicus, Rattus norvegicus Wistar
Protein: Wistar [Rattus norvegicus, Rattus norvegicus Wistar]
Natural substrates and products: L-alanine + 4,5-dioxopentanoate => 5-aminolevulinate + pyruvate (alternate route for delta-aminolevulinate formation) [Rattus norvegicus, Rattus norvegicus Wistar]; L-alanine + 4,5-dioxopentanoate => 5-aminolevulinate + pyruvate (heme biosynthetic pathway) [Rattus norvegicus, Rattus norvegicus Wistar]
Substrates and products: L-alanine + 4,5-dioxopentanoate => 5-aminolevulinate + pyruvate [Rattus norvegicus, Rattus norvegicus Wistar]
Inhibitors (-): hemin [Rattus norvegicus]
Specific activity: 36.9 µmol/min/mg [Rattus norvegicus]
Localisation: mitochondrion (mitochondrial matrix) [Rattus norvegicus]
Source tissue: kidney [Rattus norvegicus]; liver [Rattus norvegicus]
Subunits: tetramer (4 * 50000, mitochondrial isozyme, SDS-PAGE) [Rattus norvegicus]
Molecular weight: 50000 Da (4 * 50000, mitochondrial isozyme, SDS-PAGE) [Rattus norvegicus]; 210000 Da (gel filtration, gradient polyacrylamide gel electrophoresis) [Rattus norvegicus]; 225000 Da (gel filtration, Sepharose 6B) [Rattus norvegicus]
Temperature optimum: 60 °C [Rattus norvegicus]
Temperature range: 20-80 °C (3fold increase of activity from 37°C to 60°C) [Rattus norvegicus]
pI: 5 (isoelectric focusing analysis, 2-dimensional gel electrophoresis) [Rattus norvegicus]
Thermal stability: 55-65 °C (retains more than 90% maximum activity through 55-65°C, beyond 65°C activity decreases sharply) [Rattus norvegicus]
Stability: repeated freezing and thawing causes inactivation [Rattus norvegicus]
Storage: -20°C, can be stored for nearly 1 year without significant loss of enzyme activity [Rattus norvegicus]
Names used: EC 2.6.1.19 (2-aminobutyrate aminotransferase and aminolevulinate transaminase activity reside in the same protein) [Rattus norvegicus]; EC 2.6.1.40 (dimethylarginine-pyruvate aminotransferase and D-3-aminoisobutyrate pyruvate aminotransferase activities resides in the same protein) [Rattus norvegicus]; EC 2.6.1.44 (alanine-glyoxylate transaminase and aminolevulinate transaminase activities reside in the same protein) [Rattus norvegicus]

Sagar, R.; Salotra, P.; Bhatnagar, R.; Datta, K. L-alanine: 4,5-dioxovalerate transaminase in Leishmania donovani that differs from mammalian enzyme (1995), Microbiol. Res., 150, 419-423.
Organisms: Leishmania donovani
Protein: AG83, WHO nomenclature MHOM/IN/83/AG83, promastigote form
Natural substrates and products: L-alanine + 4,5-dioxopentanoate => 5-aminolevulinate + pyruvate (first committed step in heme synthesis)
Substrates and products: beta-alanine + 4,5-dioxopentanoate => 5-aminolevulinate + malonic semialdehyde (65.6% of the activity with L-alanine); glycine + 4,5-dioxopentanoate => 5-aminolevulinate + glyoxylate (81.2% of the activity with L-alanine); L-alanine + 4,5-dioxopentanoate => 5-aminolevulinate + pyruvate; L-glutamate + 4,5-dioxopentanoate => 5-aminolevulinate + 2-oxoglutarate (43.8% of the activity with L-alanine); L-phenylalanine + 4,5-dioxopentanoate => phenylpyruvate + 5-aminolevulinate (90.6% of the activity with L-alanine); cysteine is no substrate
Inhibitors (-): hemin; methylglyoxal
KM: 1.44 mM for 4,5-Dioxopentanoate (pH 7.0, 65°C)
Temperature optimum: 65 °C
Application: medicine (immunological difference between the enzyme from mammalian source and this enzyme presents a potential target for chemotherapy, development of treatment for Leishmaniasis, a major parasitic disease in humans and opportunistic infections in patients with AIDS, an inhibitor specific for the leishmanial enzyme may be used as a therapeutic agent)
Names used: EC 2.6.1.40 (dimethylarginine-pyruvate aminotransferase and D-3-aminoisobutyrate pyruvate aminotransferase activities resides in the same protein); EC 2.6.1.44 (alanine-glyoxylate transaminase and aminolevulinate transaminase activities reside in the same protein)

Lombardo, M.E.; Araujo, L.S.; Batlle, A. 5-Aminolevulinic acid synthesis in epimastigotes of Trypanosoma cruzi (2003), Int. J. Biochem. Cell Biol., 35, 1263-1271.
Organisms: Trypanosoma cruzi
Protein: Tulahuen strain, Tul 2 stock
Natural substrates and products: L-alanine + 4,5-dioxopentanoate => 5-aminolevulinate + pyruvate
Source tissue: epimastigote
Application: medicine (target for chemotherapy against Chagas disease or American trypanosomiasis)
Names used: DOVA-T

Salgueiro, A.; Folmer, V.; Da Silva, M.; Mendez, A.; Zemolin, A.; Posser, T.; Franco, J.; Puntel, R.; Puntel, G. Effects of Bauhinia forficata tea on oxidative stress and liver damage in diabetic mice (2016), Oxid. Med. Cell. Longev., 2016, 8902954.
Organisms: Mus musculus
Source tissue: liver
Application: medicine (in streptozotocininduced diabetic mice, treatment with Bauhinia forficata Link subsp. pruinosa tea does not not normalize delta-aminolevulinate dehydratase activity)